Pathway: D-ribose degradation
Organism: Bacillus cereus (strain G9842)

Class: Carbohydrate metabolism

Sub-pathway: D-ribose 5-phosphate from beta-D-ribopyranose
Step 1 of 2: D-ribose pyranase, gene rbsD (BCG9842_B4640), UniProt B7IXT0, EC 5.4.99.62
  beta-D-ribopyranose = beta-D-ribofuranose [RHEA:25432]
  Location: Cytoplasm
  Evidence for the pathway: by sequence model
